N-(6-Oxo-6H-dibenzo[b,d]pyran-3-yl)acetamide
KEGG compound C14920

Properties:
- Formula: C15H11NO3
- Exact mass: 253.0739
- Mol weight: 253.2527

Cross-references:
- PubChem: 17395918
- ChEBI: 79445
- NIKKAJI: J2.790.717B
